ZNF358 (Homo sapiens): relations recorded in Comparative Toxicogenomics Database
Gene-to-gene relations here were derived automatically, often by joining two papers through a shared chemical. They need not mean that one gene acts on the other.

ZNF358 has its expression controlled by INS [PMID 28628672].
ZNF358 is affected by 17beta-estradiol [PMID 31614463]; 2-palmitoylglycerol [PMID 37199045]; 3-isobutyl-1-methyl-7H-xanthine [PMID 28628672]; FR900359 [PMID 37730182]; N(alpha)-methyl-L-tryptophan [PMID 31054353]; Selenium [PMID 19244175]; Vitamin E [PMID 19244175]; benzo[a]pyrene [PMID 27901495]; bisphenol A [PMID 25181051, 36232920]; bisphenol F [PMID 28628672]; cadmium atom [PMID 23369406]; dexamethasone [PMID 28628672]; indometacin [PMID 28628672]; mancozeb [PMID 33396126]; sodium arsenite [PMID 34032870]; valproic acid [PMID 29154799].